D-aminoacyl-tRNA deacylase
KEGG ortholog K29064
Symbol: dtd3
EC: 3.1.1.96

Genes in model organisms:
Synechocystis sp. PCC 6803: sll1786
